Candidate Homo sapiens genes, from OCR of the figure and alias matching: SRC, STIM1, TRPM5, CALHM1

Caption: Fat Transduction signaling in taste bud cells. In taste bud cells: (1) free fatty acids (FFAs) binds to cluster of differentiation 36 (CD36), and CD36 interacts with GPR120. This triggers a signaling cascade involving α-gustducin which activates Ca2+, dependent phospholipase (PLC). (2) PLC cleaves phosphatidylinositol 4,5-bisphophate (PIP2; bound to the membrane) into diacylglycerol (DAG) (stays in membrane) and inositol (1,4,5)-triphosphate (IP3) (free in cytosol). DAG can phosphorylate protein kinase C (PKC), which helps to activate the extracellular signal-regulated kinases (ERK) pathway. (3) IP3 leaves the membrane and binds to IP3-gated calcium ion channels on the endoplasmic reticulum (ER) membrane. This opens the IP3 channels and releases Ca2+ stores from the ER into the cytosol, increasing intracellular calcium levels ([Ca2+]i). (4) The increased [Ca2+]i triggers several events that lead to membrane depolarization of the cell. (4a) TRPM5 channels (a Ca2+-gated sodium channel) open, allowing Na+ to come into the cell. Additionally, Delayed rectifying K+ (DRK) channels close, preventing potassium from leaving the cell. (4b) The calcium release from the ER requires that stromal interaction molecule 1 (STIM1) replenish the ER’s calcium stores. (4c) STIM1 activates Orai1 (calcium release-activated calcium channel) to enable the influx of calcium into the cytosol. Subsequent opening of calcium homeostasis modulator 1 (CALHM1) channels allows for additional calcium influx into the cell. (5) Increased [Ca2+]i and CD36-induced Fyn/Src kinase activation contribute to phosphorylation of the ERK1/2 pathway. This can activate cAMP signaling, which promotes transcription of cellular regulation factors. (6) Depolarization throughout the cell leads to the release of serotonin (5-HT) and ATP, which act as neurotransmitters. Serotonin binds to its receptors, and ATP binds to purinergic P2X2 and P2X3 receptors that cause neuronal excitability, further relaying fat chemosensory signals to the brain. CD36, cluster of differentiation 36; GPR120, G protein-coupled receptor 120. Image created with BioRender.com, with permission.
Paper: A systematic review of the biological mediators of fat taste and smell. Rosario B. Jaime-Lara, et al. Physiol Rev. 2023 Jan 1;103(1):855-918. PMC9678415, F7
Pathway figure: Systematic review of the biological mediators of fat taste and smell
